Drug group: Dexmecamylamine
KEGG drug group DG01378

## Members
* D10111  Dexmecamylamine (USAN)
* D10112  Dexmecamylamine hydrochloride (USAN)
